A drug group

Class
* Blood modifier agent
* DG01950  Antithrombotic agent
* DG01708  Coumarin anticoagulant

This drug group is Dicumarol type coumarin derivative.
KEGG drug group DG01759

Members
* D03798  Dicumarol (USAN); Dicoumarol (INN)
* D05457  Phenprocoumon (USAN/INN)
* D07064  Acenocoumarol (INN)
* D07131  Ethyl biscoumacetate (INN)
* D07137  Tioclomarol (INN)
* D09807  Difethiarol (JAN)
